Transcriptional and Gene Regulatory Network of Lactococcus lactis MG1363 during Growth in Milk
The Transcriptional and Gene Regulatory Network of Lactococcus lactis MG1363 during Growth in Milk. Anne de Jong, et al. PLoS One. 2013;8(1):e53085. PMC3547956, F6

First and second order connections to purH are visualized in Cytoscape . The purH gene is marked in red. For further explanation of the symbols (nodes) see inset. For pathway description see . Relations between nodes are shown as lines; blue: GeneNet and pathways; purple: k-means clustering; black: regulon; red: DNA motifs; green: compounds and light blue: operons.

Possible Homo sapiens genes, matched automatically to the figure's text: ADK, RELA, HPT, PURB, OGT
